Edem2 (MGI:MGI:1915540)
GO-CAM causal activity model. Organism: Mus musculus.

Other statements:
- Edem2 (located in endoplasmic reticulum) [sequence orthology: GO_REF:0000008]